stage V sporulation protein AC
KEGG ortholog K06405
Symbol: spoVAC

[Functional classification]
- KEGG Orthology (KO) > Not Included in Pathway or Brite > Unclassified: signaling and cellular processes > Cell growth

[Genes in model organisms]
- Bacillus subtilis subsp. subtilis 168: spoVAC
